MNXR192466: 1-palmitoyl-2-acyl-sn-glycero-3-phosphocholine:KDO2-lipid-A palmitoyltransferase

Reaction: 2-Acyl-sn-glycero-3-phosphocholine + C16-KDO2-lipid A = a 1-hexadecanoyl-2-acyl-sn-glycero-3-phosphocholine + alpha-Kdo-(2->4)-alpha-Kdo-(2->6)-lipid A (E. coli)
Not balanced or not checked.
EC numbers: 2.3.1.251 (lipid IVA palmitoyltransferase)

The same reaction in each source database:
- KEGG R12211 (1-palmitoyl-2-acyl-sn-glycero-3-phosphocholine:KDO2-lipid-A palmitoyltransferase): Palmitoylphosphatidylcholine + KDO2-lipid A <=> 2-Acyl-sn-glycero-3-phosphocholine + C16-KDO2-lipid A
